Azinomycin B biosynthetic gene cluster (DoBISCUIT) (part 1 of 2)

Organism: Streptomyces sahachiroi; strain NRRL 2485 (=NBRC 13928)

Genes, in cluster order
- orf(-1) (Azino_00010, EU240558 3-425, +): hypothetical protein(fragment). 5.4 hypothetical protein
- aziA3 (Azino_00020, EU240558 6387-2596, -): non-ribosomal peptide synthetase. 1.2 NRPS
  note: AMP-dependent synthetase and ligase
  modules and substrates: B3 alpha-ketoisovaleric acid
  domain order (lower case is inactive): A - KR - PCP
  PMID 18635006: Characterization of the azinomycin B biosynthetic gene cluster revealing a different iterative type I polyketide synthase for naphthoate biosynthesis. (Chem Biol. , 2008) Curator's comment: Azinomycin B生合成遺伝子クラスターの報告。 aziA1-A5はmodular NRPS genesで、推定産物は非定型的なNRPS systemを構成する。 aziA3: NRPS (AL-KR-PCP) AL=acyl-CoA ligase AziA3-ALには基質特異性を与えるコードが見つからなかったとの記述あり。 CesA, CesBのN末moduleへの高い配列相同性から、AziA3はalpha-ketoisovaleric acidを活性化してPCP domainへ移し、internal KR domainがketoreductionを起こしてalpha-hydroxyisovaleryl moietyを形成すると推測している。 aziA3欠損株(AL1002)はazinomycin B合成ができなかったことから、azinomycin B生合成に必要であることが確認された。驚いたことに、このmutantでは3-methoxy-5-methyl-naphthoic acidのような中間体も検出されなかった(この点について特に考察はされていない)。
- aziA6 (Azino_00030, EU240558 7205-6384, -): putative type II thioesterase. 1.4 Other
  note: thioesterase
  PMID 18635006: Characterization of the azinomycin B biosynthetic gene cluster revealing a different iterative type I polyketide synthase for naphthoate biosynthesis. (Chem Biol. , 2008) Curator's comment: Azinomycin B生合成遺伝子クラスターの報告。 aziA6: Thioesterase azinomycin Bのcluster内にdiscrete TEは3つあり(AziA6, AziA7, AziA8)。 aziA6, aziA7は、NRPSであるaziA3, aziA4と遺伝的に連結している。とりわけaziA6はそのスタートストップがoverlapしていることから、12kbpの巨大なオペロンの中でaziA3, aziA4のNRPS genesと翻訳共役されていると推測している。 Related Reference ACC Q846W2 NITE Monen_00290 PmId PMID 16984884: Identification of NanE as the thioesterase for polyether chain release in nanchangmycin biosynthesis. (Chem Biol. , 2006) Curator's comment: BLAST id38% Streptomyces cinnamonensis_monAX Thioesterase 対照実験として。 MonAXはdiketide-SNACを加水分解したが、polyether-SNACを加水分解しなかった。 よって、polyether鎖の放出には関与しない。 ACC Q9ZGI1 NITE Pikro_00070 PmId PMID 9770448: A gene cluster for macrolide antibiotic biosynthesis in Streptomyces venezuelae: architecture of metabolic diversity. (Proc Natl Acad Sci U S A. , 1998) PMID 10421766: Elucidating the mechanism of chain termination switching in the picromycin/methymycin polyketide synthase. (Chem Biol. , 1999) PMID 10676969: Alternative modular polyketide synthase expression controls macrolactone structure. (Nature. , 2000) PMID 10713461: Genetic architecture of the polyketide synthases for methymycin and pikromycin series macrolides. (Gene. , 2000) PMID 11223265: The Streptomyces venezuelae pikAV gene contains a transcription unit essential for expressi
- aziA4 (Azino_00040, EU240558 10513-7202, -): non-ribosomal peptide synthetase. 1.2 NRPS
  note: NRPS(C-A-PCP)
  modules and substrates: B4 aziridino[1, 2a]pyrrolidinyl amino acid
  domain order (lower case is inactive): C - A - PCP
  PMID 18635006: Characterization of the azinomycin B biosynthetic gene cluster revealing a different iterative type I polyketide synthase for naphthoate biosynthesis. (Chem Biol. , 2008) Curator's comment: Azinomycin B生合成遺伝子クラスターの報告。 aziA1-A5はmodular NRPS genesで、推定産物は非定型的なNRPS systemを構成する。 aziA4: NRPS (C-A-PCP) AziA4は典型的なNRPSの構成をとる。 AziA4-Aの基質特異性を与えるコードはDVFDFGGVCK(unusual substrate)と同定。AziA4のA domainは、基質としてaziridino[1, 2a]pyrrolidinyl amino acidを認識するため新規であるに違いないと主張している。
- aziA7 (Azino_00050, EU240558 11548-10796, -): putative type II thioesterase. 1.4 Other
  note: thioesterase II
  PMID 18635006: Characterization of the azinomycin B biosynthetic gene cluster revealing a different iterative type I polyketide synthase for naphthoate biosynthesis. (Chem Biol. , 2008) Curator's comment: Azinomycin B生合成遺伝子クラスターの報告。 aziA7: Thioesterase azinomycin Bのcluster内にdiscrete TEは3つあり(AziA6, AziA7, AziA8)。 aziA6, aziA7は、NRPSであるaziA3, aziA4と遺伝的に連結している。とりわけaziA6はそのスタートストップがoverlapしていることから、12kbpの巨大なオペロンの中でaziA3, aziA4のNRPS genesと翻訳共役されていると推測している。 Related Reference ACC Q7BUF9 NITE Rifam_00540 PmId PMID 19103602: Structure and functional analysis of RifR, the type II thioesterase from the rifamycin biosynthetic pathway. (J Biol Chem. , 2009) Curator's comment: Amycolatopsis mediterranei_rifR RifR rifamycinの生合成遺伝子 RifRは、acyl-CoAsよりもacyl carrier domainのphosphopantetheinyl armからのacyl unitsを加水分解する(Steady-state kinetics)。 helical lidの運動が、RifR active siteへの基質のアクセスを調節する(立体構造解析)。 RifRがCoA基質よりACP基質への反応を好むことは、type II thioesteraseがcarrier domainsから異常unitsを除くようなhousekeeping functionsをすると考えられていることに一致する。 ACC Q846W2 NITE Monen_00290 PmId PMID 16984884: Identification of NanE as the thioesterase for polyether chain release in nanchangmycin biosynthesis. (Chem Biol. , 2006) Curator's comment: Streptomyces cinnamonensis_monAX Thioesterase 対照実験として。 MonAXはdiketide-SNACを加水分解したが、polyether-SNACを加水分解しなかった。 よって、polyether鎖の放出には関与しない。
- aziB2 (Azino_00060, EU240558 12585-11548, -): 3-hydroxy-5-methyl-naphthoic acid C-3 O-methyltransferase. 3-methoxy-5-methyl-naphthoic acid; 3.2 modification methylation; EC 2.1.1.-
  note: O-methyltransferase
  PMID 18635006: Characterization of the azinomycin B biosynthetic gene cluster revealing a different iterative type I polyketide synthase for naphthoate biosynthesis. (Chem Biol. , 2008) PMID 20485749: Biosynthesis of 3-methoxy-5-methyl naphthoic acid and its incorporation into the antitumor antibiotic azinomycin B. (Mol Biosyst. , 2010) Curator's comment: [PMID:18635006] Azinomycin B生合成遺伝子クラスターの報告。 aziB2: O-methyltransferase 配列解析に基づき、azinomycin B骨格組み立ての最初のbuilding blockである3-methoxy-5-methyl-naphthoic acid(NPA)は、5-methyl-NPAがAziB1(putative P450 hydroxylase)によりC3でOH基を導入し、続いてAziB2(putative O-methyltransferase)によりメチル化されてできると考えられた。 S.albusでaziBのみを異種発現させると5-methyl-NPAが、aziB, B1, B2を発現させると3-methoxy-5-methyl-NPAが産生された。 この結果からaziB1, aziB2の機能が確認され、azinomycin B骨格を組み立てるNRPS AziA1の基質として3-methoxy-5-methyl-NPAが強く支持された。 [PMID:20485749] abstract + Supplemental Data O-methyltransferase AziB2のin vivo and/or in vitroでの特徴づけをしている。 AziB2がSAMを利用して3-hydroxyl-5-methyl-NPAから3-methoxy-5-methyl-NPAを形成することを複数の実験で確認している。
- aziB1 (Azino_00070, EU240558 13792-12587, -): cytochrome P450 5-methyl-naphthoic acid C-3 hydroxylase. 3-methoxy-5-methyl-naphthoic acid hydroxylate; 3.3 modification reduction
  note: cytochrome P450
  PMID 18635006: Characterization of the azinomycin B biosynthetic gene cluster revealing a different iterative type I polyketide synthase for naphthoate biosynthesis. (Chem Biol. , 2008) PMID 20485749: Biosynthesis of 3-methoxy-5-methyl naphthoic acid and its incorporation into the antitumor antibiotic azinomycin B. (Mol Biosyst. , 2010) Curator's comment: [PMID:18635006] Azinomycin B生合成遺伝子クラスターの報告。 aziB1: Cytochrome P450 hydroxylase 配列解析に基づき、azinomycin B骨格組み立ての最初のbuilding blockである3-methoxy-5-methyl-naphthoic acid(NPA)は、5-methyl-NPAがAziB1(putative P450 hydroxylase)によりC3でOH基を導入し、続いてAziB2(putative O-methyltransferase)によりメチル化されてできると考えられた。 S.albusでaziBのみを異種発現させると5-methyl-NPAが、aziB, B1, B2を発現させると3-methoxy-5-methyl-NPAが産生された。 この結果からaziB1, aziB2の機能が確認され、azinomycin B骨格を組み立てるNRPS AziA1の基質として3-methoxy-5-methyl-NPAが強く支持された。 --- [PMID:20485749] abstract + Supplemental Data P450 hydroxylase AziB1のin vivo and/or in vitroでの特徴づけをしている。 AziB1がP450 enzymeであること、5-methyl-NPAを基質として3-hydroxyl-5-methyl-NPAを形成することを実験的に確認している。
- aziA1 (Azino_00080, EU240558 15756-13873, -): non-ribosomal peptide synthetase. 1.2 NRPS
  note: NRPS(A-PCP)
  modules and substrates: B1 3-methoxy-5-methyl-naphthoic acid
  domain order (lower case is inactive): A - PCP
  PMID 18635006: Characterization of the azinomycin B biosynthetic gene cluster revealing a different iterative type I polyketide synthase for naphthoate biosynthesis. (Chem Biol. , 2008) PMID 20485749: Biosynthesis of 3-methoxy-5-methyl naphthoic acid and its incorporation into the antitumor antibiotic azinomycin B. (Mol Biosyst. , 2010) Curator's comment: [PMID:18635006] Azinomycin B生合成遺伝子クラスターの報告。 aziA1-A5はmodular NRPS genesで、推定産物は非定型的なNRPS systemを構成する。 aziA1: NRPS (AL-PCP) AL=acyl-CoA ligase AziA1-ALの基質特異性を与えるコードはGIHTTGSQIK(unusual substrate)と同定。 AziA1は、acyl-CoA ligase(AL)とPCPに関与する2つの触媒活性を持つbifunctional proteinであり、 おそらく 3-methoxy-5-methyl-naphthoic acid(NPA)の活性化を担う。 --- [PMID:20485749] abstract only NRPS AziA1の基質特異性について報告あり。 di-domain NRPS AziA1 は、普通でないA domainを介して3-methoxy-5-methyl-NPAを特異的に取り込み、azinomycin Bの骨格形成を開始する。 AziA1 は自然なstarter unitの類似体も活性化したことから、NPA部分で異なる新規azinomycin類似体産生の可能性が示唆されている。
- aziE (Azino_00090, EU240558 17239-15839, -): putative major facilitator superfamily transporter. 4.3 transport
  note: putative transmembrane transport proteins
  PMID 18635006: Characterization of the azinomycin B biosynthetic gene cluster revealing a different iterative type I polyketide synthase for naphthoate biosynthesis. (Chem Biol. , 2008) Curator's comment: Azinomycin B生合成遺伝子クラスターの報告。 aziE: Export protein AziEはHyp19(おそらくHyg19の間違い)などに似ていることから、合成された産物を細胞外へ運ぶための耐性タンパク質として機能すると推定している。 Related Reference ACC Q27YQ3 PmId Curator's comment: Streptomyces hygroscopicus (hyg19) Putative transmembrane protein putative Hygromycin A(HA) transporter genes hyg19, hyg28と short-chain dehydrogenase gene hyg26の機能解析報告。 putative proton gradient-dependent transporterをコードするhyg19の不活性化で、HAの菌体外排出量が1/3に減り、5''-dihydrohygromycin Aの菌体外排出量は増えたことから、HAの効率的かつ選択的な生合成はHyg19に依存すると考察している。 また、mutantsを用いたMICs測定により、hyg19あるいはhyg28によってself-resistanceは完全には与えられないが、hyg19とhyg21によるself-resistanceでの相乗的な役割が暗示されている。 Hyg19が主要なHA transporterであり、Hyg19がないときにはHA選択性の低いABC transporter Hyg28が排出を代替すると考えられている。 Family/Domain FD IPR011701 Curator's comment: [IPR011701] Major facilitator superfamily (Family)
- aziA2 (Azino_00100, EU240558 17541-20888, +): non-ribosomal peptide synthetase. 1.2 NRPS
  note: NRPS(C-PCP-C)
  modules and substrates: B2; 3
  domain order (lower case is inactive): C - PCP - C
  PMID 18635006: Characterization of the azinomycin B biosynthetic gene cluster revealing a different iterative type I polyketide synthase for naphthoate biosynthesis. (Chem Biol. , 2008) Curator's comment: Azinomycin B生合成遺伝子クラスターの報告。 aziA1-A5はmodular NRPS genesで、推定産物は非定型的なNRPS systemを構成する。 aziA2: NRPS (C-PCP-C) C-PCP-C domainを保存するAziA2へnaphthoate部分が移され、azinomycin B骨格の組み立てが開始されると推測している。
- aziH2 cysN (Azino_00110, EU240558 22185-20878, -): putative sulfate adenylyltransferase subunit 1 putative ATP sulfurylase large subunit. 5.1 general function; EC 2.7.7.4
  note: sulfate adenylyltransferase subunit 1
  PMID 18635006: Characterization of the azinomycin B biosynthetic gene cluster revealing a different iterative type I polyketide synthase for naphthoate biosynthesis. (Chem Biol. , 2008) Curator's comment: Azinomycin B生合成遺伝子クラスターの報告。 aziH2: Sulfate adenylyltransferase subunit 1 AziF, AziG, AziH1, AziH2, AziH3 の機能は、azinomycin B生合成経路に割り当てることができなかった。 AziH1, AziH2, AziH3 のsubsetは、sulfur metabolismの最初の2段階を行うとされる酵素(E.coliのCysD, CysN, CysCなど)に高い類似性を示す。 Related Reference ACC Q10600 PmId Curator's comment: Blast id58%, C末余る Mycobacterium tuberculosis_cysNC Bifunctional enzyme cysN/cysC E.coliで発現、精製、活性を見ている。cysDとcysNCはオペロン。 Sulfur非存在下でcysDNC operonは発現が誘導され、主な最終産物であるCysteineの添加により発現が抑制される。 CysDNCは、sulfate activation pathwayを構成するATP sulfurylase, GTPase, adenosine 5'-phosphosulfate kinase活性を示す多機能酵素複合体を形成する。 ACC P23845 PmId PMID 2828368: ( , ) Curator's comment: Blast id48% Escherichia coli_cysN Sulfate adenylyltransferase subunit 1(EC 2.7.7.4) 大量発現後、精製。 ATP sulfurylaseはCysN(62kDa)とCysD(27kDa)の2つのsubunitから構成されている。 cysN破壊株はsulfate activationが妨げられる。 またcysNとこの下流の遺伝子cysCはオペロンを形成している。
- aziH1 cysD (Azino_00120, EU240558 23021-22185, -): putative sulfate adenylyltransferase subunit 2 putative ATP sulfurylase small subunit. 5.1 general function; EC 2.7.7.4
  note: sulfate adenylyltransferase subunit 2
  PMID 18635006: Characterization of the azinomycin B biosynthetic gene cluster revealing a different iterative type I polyketide synthase for naphthoate biosynthesis. (Chem Biol. , 2008) Curator's comment: Azinomycin B生合成遺伝子クラスターの報告。 aziH1: Sulfate adenylyltransferase subunit 2 AziF, AziG, AziH1, AziH2, AziH3 の機能は、azinomycin B生合成経路に割り当てることができなかった。 AziH1, AziH2, AziH3 のsubsetは、sulfur metabolismの最初の2段階を行うとされる酵素(E.coliのCysD, CysN, CysCなど)に高い類似性を示す。 Related Reference ACC P65670 PmId Curator's comment: Blast id65% Mycobacterium tuberculosis_cysD Sulfate adenylyltransferase subunit 2 E.coliで発現、精製、活性を見ている。cysDとcysNCはオペロン。 Sulfur非存在下でcysDNC operonは発現が誘導され、主な最終産物であるCysteineの添加により発現が抑制される。 CysDNCは、sulfate activation pathwayを構成するATP sulfurylase, GTPase, adenosine 5'-phosphosulfate kinase活性を示す多機能酵素複合体を形成する。 ACC P21156 PmId PMID 2828368: ( , ) Curator's comment: Blast id47% Escherichia coli_cysD Sulfate adenylyltransferase subunit 2(EC 2.7.7.4) cysDのクローニング、マッピング、遺伝子産物同定、特徴づけあり。 ATP sulfurylaseはCysN(62kDa)とCysD(27kDa)という2つのsubunitから構成されている。
- aziH3 cysC (Azino_00130, EU240558 23658-23101, -): putative adenylyl-sulfate kinase putative adenosine 5'-phosphosulfate kinase putative APS kinase. 5.1 general function; EC 2.7.1.25
  note: putative adenylylsulfate kinase
  PMID 18635006: Characterization of the azinomycin B biosynthetic gene cluster revealing a different iterative type I polyketide synthase for naphthoate biosynthesis. (Chem Biol. , 2008) Curator's comment: Azinomycin B生合成遺伝子クラスターの報告。 aziH3: Adenylylsulfate kinase AziF, AziG, AziH1, AziH2, AziH3 の機能は、azinomycin B生合成経路に割り当てることができなかった。 AziH1, AziH2, AziH3 のsubsetは、sulfur metabolismの最初の2段階を行うとされる酵素(E.coliのCysD, CysN, CysCなど)に高い類似性を示す。 Related Reference ACC Q10600 PmId Curator's comment: Blast id48%, N末余る Mycobacterium tuberculosis_cysNC Bifunctional enzyme cysN/cysC E.coliで発現、精製、活性を見ている。cysDとcysNCはオペロン。 Sulfur非存在下でcysDNC operonは発現が誘導され、主な最終産物であるCysteineの添加により発現が抑制される。 CysDNCは、sulfate activation pathwayを構成するATP sulfurylase, GTPase, adenosine 5'-phosphosulfate kinase活性を示す多機能酵素複合体を形成する。 ACC P0A6J1 PmId PMID 2828368: ( , ) PMID 1332767: ( , ) Curator's comment: Blast id40% Escherichia coli_cysC Adenylyl-sulfate kinase(EC 2.7.1.25) --- [PMID:2828368](1988) cysCのクローニング、マッピング、遺伝子産物同定、特徴づけあり。 cysNとcysCはオペロンを形成している。 --- [PMID:1332767](1992) Adenosine 5'-phosphosulfate (APS) kinase (ATP:APS 3'-phosphotransferase)の反応におけるリン酸化について調べている。酵素がリン酸化されることを解明するため、cysCの完全配列を決定し、32Pラベルした酵素の消化実験からATPでリン酸化される残基serine-109を同定している。 --- [PMID:10860538](2000) 同じ著者らの続報
- aziG (Azino_00140, EU240558 23726-24127, +): thioesterase. 5-methyl-naphthoic acid; 1.4 Other
  note: thioesterase superfamily protein
  modules and substrates: A2
  domain order (lower case is inactive): CEC
  PMID 18635006: Characterization of the azinomycin B biosynthetic gene cluster revealing a different iterative type I polyketide synthase for naphthoate biosynthesis. (Chem Biol. , 2008) PMID 26731610: Polyketide Ring Expansion Mediated by a Thioesterase, Chain Elongation and Cyclization Domain, in Azinomycin Biosynthesis: Characterization of AziB and AziG. (Biochemistry. , 2016) Curator's comment: [PMID: 18635006](2008) Azinomycin B生合成遺伝子クラスターの報告。 aziG: Thioesterase AziF, AziG, AziH1, AziH2, AziH3 の機能は、azinomycin B生合成経路に割り当てることができなかった。 機能予測は配列解析から。 --- [PMID: 26731610](2016) 予想と異なりPKS(AziB)だけでは5-methyl naphthoate部分を形成することができず、thioesterase(AziG)が追加2ラウンドの鎖伸長と環化を担う。よってAziGは、chain elongation and cyclization (CEC) domain として働く。
- aziF (Azino_00150, EU240558 24516-24328, -): hypothetical protein. 5.4 hypothetical protein
  note: SimX2-like protein
  PMID 18635006: Characterization of the azinomycin B biosynthetic gene cluster revealing a different iterative type I polyketide synthase for naphthoate biosynthesis. (Chem Biol. , 2008) Curator's comment: Azinomycin B生合成遺伝子クラスターの報告。 aziF: SimX2-like protein AziF, AziG, AziH1, AziH2, AziH3 の機能は、azinomycin B生合成経路に割り当てることができなかった。 機能予測は配列解析から。
- aziD1 (Azino_00160, EU240558 25758-24547, -): putative O-acyltransferase. 3.4 other modification
  note: O-acyltransferase
  PMID 18635006: Characterization of the azinomycin B biosynthetic gene cluster revealing a different iterative type I polyketide synthase for naphthoate biosynthesis. (Chem Biol. , 2008) Curator's comment: Azinomycin B生合成遺伝子クラスターの報告。 aziD1: O-acyltransferase AziD1, AziD2, AziD3はtailoring enzymeで、post-modificationに関与するとしている。 AziD1はC13位OH基のアセチル化を担う、と配列解析から推定している。 Related Reference ACC Q9F838 NITE Megalo_00040 PmId PMID 10972798: Biosynthesis of the anti-parasitic agent megalomicin: transformation of erythromycin to megalomicin in Saccharopolyspora erythraea. (Mol Microbiol. , 2000) Curator's comment: Blast id45% Micromonospora megalomicea subsp. nigra_megY Mycarose O-acyltransferase 配列解析から、 megalomicin A → megalomicins B, C1 or C2 への変換をするacyltransferaseであることが示唆される。 これはmegalomicin Aのmycarose部分への修飾である。 また、putative megosamine pathway(megT-BIV)を含む12kbp fragmentがerythromycin産生菌Saccharopolyspora erythraeaに組み込まれると、erythromycin→megalomicinが産生されるようになった。このときL-mycaroseのC-3, C-4 OH基が異なるパターンでacetyl化を受けているmegalomicins B, C1 and C2も検出されたことは、このfragmentに含まれるO-acyl transferase_MegYの機能のための証拠を供給する。 ACC Q00718 PmId PMID 1629172: A macrolide 3-O-acyltransferase gene from the midecamycin-producing species Streptomyces mycarofaciens. (J Bacteriol. , 1992) Curator's comment: Blast id44% Streptomyces mycarofaciens_mdmB Acyltransferase mdmB(EC 2.3.1.-) 16-member macrolide antibiotics様メダマイシンとスピルマイシンのラクトン環の3位にアセチルそしてプロピニル基を加えるのに関与。 S.mycarofaciensのmdmBおよびmdmCのクローニングおよびDNAシークエンス解析。 mdmBについては遺伝子破壊実験を行い、spiram
- aziC11 (Azino_00170, EU240558 26018-25755, -): putative acyl carrier protein. 5.1 general function
  note: ACP/PCP
  PMID 18635006: Characterization of the azinomycin B biosynthetic gene cluster revealing a different iterative type I polyketide synthase for naphthoate biosynthesis. (Chem Biol. , 2008) Curator's comment: Azinomycin B生合成遺伝子クラスターの報告。 aziC11: PCP/ACP AziC2-C11は、3つめのbuilding blockであるaziridino[1,2a]pyrrolidinyl amino acidの生合成に関与すると想定される。 AziC11は多様な分離型PCPsに高い配列相同性を示すことから、aziridino[1,2a]pyrrolidinyl amino acidの形成に対する酵素反応が、遊離アミノ酸で起こるか、それともacyl-PCPで起こるか、という疑問が生じる。 実験的な確認はされておらず、Figure 3Cのaziridino[1,2a]pyrrolidinyl amino acid生合成提唱経路にAziC11は出てこない。 Family/Domain FD IPR009081 Curator's comment: [IPR009081] Acyl carrier protein-like (Domain)
- aziC6 (Azino_00180, EU240558 27043-26021, -): putative transketolase(fragment). aziridino[1,2a]pyrrolidinyl amino acid; 2.1 modification addition of extender units
  note: transketolase C-terminal subunit
  PMID 18635006: Characterization of the azinomycin B biosynthetic gene cluster revealing a different iterative type I polyketide synthase for naphthoate biosynthesis. (Chem Biol. , 2008) Curator's comment: Azinomycin B生合成遺伝子クラスターの報告。 aziC6: Transketolase C-terminal subunit AziC2-C11は、3つめのbuilding blockであるaziridino[1,2a]pyrrolidinyl amino acidの生合成に関与すると想定される。 AziC5, AziC6はそれぞれtransketolasesのN末, C末subunitに相同性あり。 C5位での2C unit伸長のためのcofactorとしてthiamine pyrophosphate(TPP)とタンパク複合体を構成すると推測している。 Related Reference ACC P33570 PmId PMID 8396116: ( , ) Curator's comment: Escherichia coli (strain K12)_tktB Transketolase 2(EC 2.2.1.1) Azino_00190 35%, 2e-24 <-上流隣接ORF, TktBのN末部分にhit Azino_00180 26%, 0.027 <-this ORF, TktBのC末部分にhit --- [PMID:8396116](1993) tktをtktAに改名している。 tktA: 主要酵素で、transketolase activityの70-90% tktB: 活性はとても低い。transaldolaseをコードするtalAとのオペロン内にあるかもしれない。 ACC O06811 PmId Curator's comment: Mycobacterium tuberculosis_tkt(Rv1449c) Transketolase (700 a.a.) 構造解析およびkinetic解析を行っている。 Azino_00190 id31%, 2e-18 <-上流隣接ORF, TktのN末部分にhit Azino_00180 id26%, 0.020 <-this ORF, TktのC末部分にhit Family/Domain FD IPR005475, IPR005476 Curator's comment: [IPR005475] Transketolase-like, pyrimidine-binding domain (Domain) [IPR005476] Transketolase, C-terminal (Domain)
- aziC5 (Azino_00190, EU240558 27975-27040, -): putative transketolase(fragment). aziridino[1,2a]pyrrolidinyl amino acid; 2.1 modification addition of extender units
  note: transketolase N-terminal subunit
  PMID 18635006: Characterization of the azinomycin B biosynthetic gene cluster revealing a different iterative type I polyketide synthase for naphthoate biosynthesis. (Chem Biol. , 2008) Curator's comment: Azinomycin B生合成遺伝子クラスターの報告。 aziC5: Transketolase N-terminal subunit AziC2-C11は、3つめのbuilding blockであるaziridino[1,2a]pyrrolidinyl amino acidの生合成に関与すると想定される。 AziC5, AziC6はそれぞれtransketolasesのN末, C末subunitに高い相同性あり。 C5位での2C unit伸長のためのcofactorとしてthiamine pyrophosphate(TPP)とタンパク複合体を構成すると推測している。 Related Reference ACC P27302 PmId PMID 8396116: ( , ) PMID 7607225: ( , ) Curator's comment: Escherichia coli_tktA(tkt) Transketolase 1(EC 2.2.1.1) tktAとtktBはAAで74%id Azino_00190 31%, 6e-21 <-this ORF, TktAのN末部分にhit Azino_00180 No hit <-下流隣接ORF --- [PMID:8396116](1993) tktをtktAに改名している。 tktA: 主要酵素で、transketolase activityの70-90% tktB: 活性はとても低い。transaldolaseをコードするtalAとのオペロン内にあるかもしれない。 --- [PMID:7607225](1995) tktAにコードされるTransketolase Aの詳細な解析。 酵素活性測定あり。 73000Daのsubunitから成るHomodimerである。 ACC P33570 PmId PMID 8396116: ( , ) Curator's comment: Escherichia coli (strain K12)_tktB Transketolase 2(EC 2.2.1.1) Azino_00190 35%, 2e-24 <-this ORF, TktBのN末部分にhit Azino_00180 26%, 0.027 <-下流隣接ORF, TktBのC末部分にhit ACC O06811 PmId Curator's comment: Mycobacterium tuberculosis_tkt(Rv1449c) Transketolase (700 a.a.) 構造解析およびkinetic解析を行っている。 Azino_00190 id31%, 2e-18 <-this ORF, TktのN末部分にhit Azino_00180 id26%, 0.020 <-下流隣接ORF, TktのC末部分にhit
- aziC7 (Azino_00200, EU240558 29294-27972, -): putative aminotransferase. aziridino[1,2a]pyrrolidinyl amino acid; 2.1 modification addition of extender units; EC 2.6.1.-
  note: putative N-methyl-L-glucosamine biosynthetic aminotransferase
  PMID 18635006: Characterization of the azinomycin B biosynthetic gene cluster revealing a different iterative type I polyketide synthase for naphthoate biosynthesis. (Chem Biol. , 2008) Curator's comment: Azinomycin B生合成遺伝子クラスターの報告。 aziC7: Aminotransferase AziC2-C11は、3つめのbuilding blockであるaziridino[1,2a]pyrrolidinyl amino acidの生合成に関与すると想定される。 aziC7を不活性化し機能解析をしている。aziC7欠損株はazinomycin B生合成能が完全に欠如した。さらにHPLC-MS分析でこの株に3-methoxy-5-methyl-naphthoic acid(1つめのbuilding block)が蓄積していることを確認した。wild株ではaziC7欠損株より多く蓄積していた(一部はazinomycin Bの分解による)。この知見から、AziC7はpeptidyl backbone formationに関与することが強く示唆された。 Related Reference ACC Q9F837 NITE Megalo_00050 PmId PMID 16514147: In vivo characterization of the dTDP-D-desosamine pathway of the megalomicin gene cluster from Micromonospora megalomicea. (Microbiology. , 2006) PMID 20418422: TDP-L-megosamine biosynthesis pathway elucidation and megalomicin a production in Escherichia coli. (Appl Environ Microbiol. , 2010) Curator's comment: Blast id39% Micromonospora megalomicea subsp. nigra_megDII [UniProt]TDP-3-keto-6-deoxyhexose 3-aminotransaminase [DoBISCUIT]NDP-hexose C-3 aminotransferase 異なる遺伝子セットを含んだオペロンによってE.coliで産生されたdTDP-sugar中間体のLC/MS/MS解析。セットの組み合わせによりMegDII の機能は確立されている。 MegDII は、desosamineとmegosamine両方の生合成において3-aminotransferaseとして働く。 基質は各経路で少し異なる。